hsa-miR-29c-3p
Homo sapiens, miRTarBase

Content: experimentally tested microRNA to target interactions; genes are those of the organism named

Repressed targets with strong evidence (68):
- WNT4 (Wnt family member 4): Luciferase reporter assay; PMID 21436257
- VEGFA (vascular endothelial growth factor A): Flow, Immunohistochemistry, Luciferase reporter assay, qRT-PCR, Western blot (site UUAUCAUUUAUUUAUUGGUGCUA); PMID 27000664
- TET2 (tet methylcytosine dioxygenase 2): Luciferase reporter assay; PMID 24120864
- FRAT2 (FRAT regulator of Wnt signaling pathway 2): Immunoprecipitaion, Luciferase reporter assay; PMID 25605017
- COL1A1 (collagen type I alpha 1 chain): Luciferase reporter assay, Reporter assay;Other (site CAUUUUAUACCAAAGGUGCUACA, GGGGAGGGAAUCACUGGUGCUAUA); Luciferase reporter assay, Immunohistochemistry, qRT-PCR, Other, Reporter assay;Other, microarray, rna-seq; PMID 18390668, 31426562
- CCND2 (cyclin D2): Immunofluorescence, Immunohistochemistry, Luciferase reporter assay, Northern blot, qRT-PCR, Western blot (site ACUAAUUUUUGGUGCUGAUUGGAU, ACUAAUUUUACCACGAGAUUGGAU); PMID 24130168
- DNMT3A (DNA methyltransferase 3 alpha): Luciferase reporter assay, Western blot, qRT-PCR, Reporter assay;Other (site aacCCGAcUUCAuAAUGGUGCUu); Immunohistochemistry, Microarray, Western blot; Luciferase reporter assay, Western blot (site TTCGTGGTAATACTTCAACCCT); Luciferase reporter assay, qRT-PCR, Western blot; Immunoblot, Luciferase reporter assay, qRT-PCR, Western blot (site AACCCGACUUCAUAAUGGUGCUU); PMID 17890317, 20643754, 23516428, 25874772, 26453978
- ADAM12 (ADAM metallopeptidase domain 12): Luciferase reporter assay, qRT-PCR, Western blot; PMID 25886595
- ITGA6 (integrin subunit alpha 6): Luciferase reporter assay, qRT-PCR, Western blot (site GAGCAACAGCAAACAGGUGCUAA, GAGCAACAGCAAACAA); PMID 24091622
- LAMC2 (laminin subunit gamma 2): Luciferase reporter assay, qRT-PCR, Western blot (site GCCCAUUCAGAGCUAUGGUGCUU, UGGCUGGGAAGACUAUGGUGCUG); PMID 24091622
- RFX7 (regulatory factor X7): Luciferase reporter assay, qRT-PCR; PMID 28063705
- CD274 (CD274 molecule): Luciferase reporter assay, qRT-PCR; PMID 24577056
- COL5A2 (collagen type V alpha 2 chain): Luciferase reporter assay; PMID 22745231
- LRP6 (LDL receptor related protein 6): Immunoprecipitaion, Luciferase reporter assay; PMID 25605017
- CREB5 (cAMP responsive element binding protein 5): Luciferase reporter assay, Next Generation Sequencing (NGS), qRT-PCR; PMID 28160548
- TFAP2C (transcription factor AP-2 gamma): Luciferase reporter assay; PMID 21436257
- CDC42 (cell division cycle 42): Luciferase reporter assay, Western blot (site AACAUGUUCCCCAUCUGGUGCUC, AACAUGUUCCCCAUCUGGGUAGC); qRT-PCR, Western blot; PMID 19079265, 20507733
- TPX2 (TPX2 microtubule nucleation factor): Luciferase reporter assay, Western blotting, qRT-PCR (site ACGUUCUUUCCUUACUGGUGCUG); PMID 35340555
- CCNA2 (cyclin A2): PAR-CLIP, luciferasereporterassay, westernblotting, qrt-pcr; PMID 32154226
- COL3A1 (collagen type III alpha 1 chain): Luciferase reporter assay, Reporter assay;Other (site AAAAUGUCUCAAUGGUGCUAUA, CAACUGCUUGUAAAGGUGCUCCU); Luciferase reporter assay; Immunoblot, Luciferase reporter assay, qRT-PCR, Western blot (site UUCAAAAUGUCUCAAUGGUGCUA); PMID 18390668, 22745231, 26453978
- PTEN (phosphatase and tensin homolog): Immunoblot, Luciferase reporter assay, qRT-PCR (site uuuuuuaaagcauauuggugcua); PMID 23143395
- COL21A1 (collagen type XXI alpha 1 chain): Luciferase reporter assay; PMID 21436257
- SRSF10 (serine and arginine rich splicing factor 10): Luciferase reporter assay, Reporter assay; PMID 18390668
- TGIF2 (TGFB induced factor homeobox 2): Luciferase reporter assay, Next Generation Sequencing (NGS), qRT-PCR (site GAUCGGAGACAAGCAUGGUGCG); PMID 28160548
- ITGB1 (integrin subunit beta 1): Luciferase reporter assay, qRT-PCR (site AUUUUGUUUAAUGUCUGGUGCUU, AUUUUGUUUAAUGUCUCGAGGUU); Luciferase reporter assay, Microarray, qRT-PCR, Western blot (site 5'AUUUUGUUUAAUGUCUGGUGCUU3', 5'AUUUUGUUUAAUGUCUTTUTTUU3'); PMID 26766915, 24870620
- KLF4 (KLF transcription factor 4): Luciferase reporter assay, qRT-PCR, Western blot; PMID 26020233
- MMP2 (matrix metallopeptidase 2): qRT-PCR, Western blot; Immunofluorescence, Immunohistochemistry, Luciferase reporter assay, Northern blot, qRT-PCR, Western blot (site UGCUUUGGGCUGCCCUGGUGCUG, UGCUUUGGGCUGCCCACCACGAG); Luciferase reporter assay, qRT-PCR, Western blot; Luciferase reporter assay; PMID 23175151, 24130168, 23936390, 22745231
- BCL2 (BCL2 apoptosis regulator): Luciferase reporter assay, qRT-PCR, Western blot (site UCUUCCUGAAAUGCAGUGGUGCUU, UCUUCCUGAAAUGCAGACCACGAU); Luciferase reporter assay (site UCUUCCUGAAAUGCAGUGGUGCUU); PMID 20041405, 23894561
- FGB (fibrinogen beta chain): Luciferase reporter assay; PMID 20570858
- AKT2 (AKT serine/threonine kinase 2): Immunofluorescence, Immunohistochemistry, Luciferase reporter assay, Northern blot, qRT-PCR, Western blot (site gacUUGGUUUCGUUUGGUGCUa, gacUUGGUUUCGUUACCACGAa); PMID 25428377
- MYCN (MYCN proto-oncogene, bHLH transcription factor): Reporter assay; PMID 21654684
- PDGFRB (platelet derived growth factor receptor beta): Luciferase reporter assay; PMID 22745231
- CNOT6 (CCR4-NOT transcription complex subunit 6): Luciferase reporter assay, qRT-PCR, Western blot; PMID 26791485
- HMGCR (3-hydroxy-3-methylglutaryl-CoA reductase): Luciferase reporter assay, qRT-PCR, Western blot (site AUUGGCUAAAGUUUACCACGAU, AUUGGCUAAAGUUUACGUGCUU); PMID 28112179
- MMP24 (matrix metallopeptidase 24): Luciferase reporter assay, qRT-PCR; PMID 21305051
- DNMT3B (DNA methyltransferase 3 beta): Luciferase reporter assay, Western blot, qRT-PCR, Reporter assay;Other (site uuuuacucUUCuuacUGGUGCUau); PMID 17890317
- FBN1 (fibrillin 1): Luciferase reporter assay, qRT-PCR; Luciferase reporter assay; PMID 18390668, 22745231
- IGFBP1 (insulin like growth factor binding protein 1): Luciferase reporter assay; PMID 21436257
- FGA (fibrinogen alpha chain): Luciferase reporter assay; PMID 20570858
- BACE1 (beta-secretase 1): Reporter assay;Western blot;qRT-PCR; Luciferase reporter assay, qRT-PCR, Western blot (site attcccactgcacttggtgctg); PMID 21565331, 25973041
- FZD5 (frizzled class receptor 5): Immunoprecipitaion, Luciferase reporter assay; PMID 25605017
- MMP15 (matrix metallopeptidase 15): Luciferase reporter assay, qRT-PCR; PMID 21305051
- PHLDB2 (pleckstrin homology like domain family B member 2): Western blot; PMID 28392396
- CTNND1 (catenin delta 1): Immunohistochemistry, Luciferase reporter assay, qRT-PCR, Western blot (site cuucugcucuuuuccuggugcuc, cuucugcucuuuuccuccgcgcc); PMID 25634213
- SIRT1 (sirtuin 1): Luciferase reporter assay, qRT-PCR, Western blot (site ttaaaagtaatacttggtgcta, ttaaaagtaatacttgggtaga); PMID 23728341
- COL7A1 (collagen type VII alpha 1 chain): Luciferase reporter assay; PMID 21436257
- COL4A2 (collagen type IV alpha 2 chain): Luciferase reporter assay, Reporter assay;Other (site AGGAAGGGCCAUUUUGGUGCUUAU, CCCAUAGGGUCGGAGGUGCU); Luciferase reporter assay; PMID 18390668, 22745231
- AKT3 (AKT serine/threonine kinase 3): Luciferase reporter assay, Next Generation Sequencing (NGS), qRT-PCR (site UCAGAUUAAACCCUUUGGUGCUA); PMID 28160548
- NASP (nuclear autoantigenic sperm protein): Immunohistochemistry, Luciferase reporter assay, qRT-PCR, Western blot; PMID 28173777
- COL1A2 (collagen type I alpha 2 chain): Luciferase reporter assay, Reporter assay;Other; PMID 18390668
- SP1 (Sp1 transcription factor): Luciferase reporter assay, Western blot; Luciferase reporter assay, qRT-PCR, Western blot; PMID 27384876, 27829234
- CDK6 (cyclin dependent kinase 6): Luciferase reporter assay, qRT-PCR, Western blot, Reporter assay;Western blot;qRT-PCR;Other (site CAGAAUGCUCUGUUUUGGUGCUU, CUGGAUGUCUUACUGGGUGCUAG); PMID 20086245
- TIAM1 (TIAM Rac1 associated GEF 1): Immunohistochemistry, Luciferase reporter assay, qRT-PCR, Western blot; PMID 23142282
- LOX (lysyl oxidase): Luciferase reporter assay; PMID 22745231
- COL4A1 (collagen type IV alpha 1 chain): Luciferase reporter assay, Reporter assay;Other (site AAAGACGCAUGUUAUGGUGCUAAU); Luciferase reporter assay; Luciferase reporter assay (site GGTGCT, GGTGAT); PMID 18390668, 22745231, 27666438
- SERPINH1 (serpin family H member 1): Luciferase reporter assay; PMID 22745231
- PER1 (period circadian regulator 1): Luciferase reporter assay, qRT-PCR, Western blot (site GGACCAUGGAGUCCCUGGUGCUG); PMID 24578160
- TARBP1 (tRNA guanosine 2 -O-methyltransferase TARBP1): Luciferase reporter assay, qRT-PCR; PMID 28063705
- PPP1R13B (protein phosphatase 1 regulatory subunit 13B): Luciferase reporter assay, Western blot (site AGAGGCCUUUAACCAUGGUGCUU); PMID 19079265
- COL15A1 (collagen type XV alpha 1 chain): Luciferase reporter assay, qRT-PCR, Reporter assay;Other; PMID 18390668
- LAMC1 (laminin subunit gamma 1): Luciferase reporter assay, Reporter assay;Other; PMID 18390668
- C1QTNF6 (C1q and TNF related 6): Luciferase reporter assay, Western blotting, qRT-PCR (site GGGGUGAUCUC---UGGUGCUC); PMID 36348139
- FZD4 (frizzled class receptor 4): Immunoprecipitaion, Luciferase reporter assay; PMID 25605017
- TDG (thymine DNA glycosylase): Luciferase reporter assay, Reporter assay;Other; Luciferase reporter assay, qRT-PCR, Western blot (site GAAUGGUGCUu, acuCUCAUUUAAACUGGUGCUu); PMID 18390668, 23857059
- COL10A1 (collagen type X alpha 1 chain): Luciferase reporter assay; PMID 22745231
- SPARC (secreted protein acidic and cysteine rich): Luciferase reporter assay, Reporter assay;Other; Luciferase reporter assay; PMID 18390668, 22745231
- MCL1 (MCL1 apoptosis regulator, BCL2 family member): Luciferase reporter assay, qRT-PCR, Western blot (site CAGGCUAGUCUAACGAUGGUGCUA); Immunohistochemistry, Microarray, Western blot; ChIP-seq, Immunohistochemistry, In situ hybridization, Microarray, qRT-PCR, Western blot; Luciferase reporter assay (site CUAGAGUCUUAACCAUGGUGCUA); PMID 20041405, 20643754, 23001726, 23894561
- RCC2 (regulator of chromosome condensation 2): Immunocytochemistry, Luciferase reporter assay, Microarray, qRT-PCR; PMID 23442884

Tested and not found to be a functional target (2):
- GAPDH (glyceraldehyde-3-phosphate dehydrogenase): Luciferase reporter assay; PMID 18390668
- FGG (fibrinogen gamma chain): Luciferase reporter assay; PMID 20570858

Weak evidence from CLASH, PMID 23622248 (14):
BCKDHA, CCDC9B, CHIC2, CTC1, HUWE1, HYCC2, MMS19, MTHFD2, PPM1D, PPT1, PSMA2, TIMM44, WHR1, XK

Weak evidence from HITS-CLIP, PMID 19536157 (5):
MAPKBP1, FAM193A, GARIN1A, IFRD1, COLEC10

Weak evidence from HITS-CLIP, PMID 21572407 (1):
- OTUD4 (OTU deubiquitinase 4)

Weak evidence from HITS-CLIP, PMID 23313552 (13):
- FBRS (fibrosin)
- INSIG1 (insulin induced gene 1)
- ZFPM1 (zinc finger protein, FOG family member 1)
- PRY2 (PTPN13 like Y-linked 2)
- ZNF850 (zinc finger protein 850)
- CNBP (CCHC-type zinc finger nucleic acid binding protein)
- SEC31A (SEC31 homolog A, COPII component)
- CTNNBIP1 (catenin beta interacting protein 1)
- PRY (PTPN13 like Y-linked)
- ZFP91 (ZFP91 zinc finger protein, atypical E3 ubiquitin ligase)
- TRIM72 (tripartite motif containing 72)
- ASXL2 (ASXL transcriptional regulator 2)
- CBX2 (chromobox 2)

Weak evidence from HITS-CLIP, PMID 23824327 (10):
- EPHX2 (epoxide hydrolase 2)
- ENTPD1 (ectonucleoside triphosphate diphosphohydrolase 1)
- RAB11FIP1 (RAB11 family interacting protein 1)
- ZNF286A (zinc finger protein 286A)
- PIGS (phosphatidylinositol glycan anchor biosynthesis class S)
- YY2 (YY2 transcription factor)
- TESPA1 (thymocyte expressed, positive selection associated 1)
- YAE1 (YAE1 maturation factor of ABCE1)
- MRM3 (mitochondrial rRNA methyltransferase 3)
- COX7A2L (cytochrome c oxidase subunit 7A2 like)

Weak evidence from HITS-CLIP, PMID 27418678 (1):
- METTL15 (methyltransferase 15, mitochondrial 12S rRNA N4-cytidine)

Weak evidence from HITS-CLIP, PMID 28735896 (2):
SAMTOR, ZBTB34

Weak evidence from Microarray, qRT-PCR, PMID 22815788 (9):
- AMFR (autocrine motility factor receptor)
- CRYBG1 (crystallin beta-gamma domain containing 1)
- DSC2 (desmocollin 2)
- EMP1 (epithelial membrane protein 1)
- MXD1 (MAX dimerization protein 1)
- PHACTR2 (phosphatase and actin regulator 2)
- RIOK3 (RIO kinase 3)
- SNX24 (sorting nexin 24)
- TUBB2A (tubulin beta 2A class IIa)

Weak evidence from Microarray, qRT-PCR, PMID 24590289 (3):
CD276, COL6A2, TMEM132A

Weak evidence from PAR-CLIP, PMID 20371350 (2):
- CBX6 (chromobox 6)
- SPRTN (SprT-like N-terminal domain)

Weak evidence from PAR-CLIP, PMID 21572407 (8):
- FEM1B (fem-1 homolog B)
- ISG20L2 (interferon stimulated exonuclease gene 20 like 2)
- LIMS1 (LIM zinc finger domain containing 1)
- MAZ (MYC associated zinc finger protein)
- PTP4A1 (protein tyrosine phosphatase 4A1)
- RNF138 (ring finger protein 138)
- WWTR1 (WW domain containing transcription regulator 1)
- ZBTB5 (zinc finger and BTB domain containing 5)

Weak evidence from PAR-CLIP, PMID 22012620 (7):
- C21orf91 (chromosome 21 open reading frame 91)
- CASP8 (caspase 8)
- DDX6 (DEAD-box helicase 6)
- ENPP2 (ectonucleotide pyrophosphatase/phosphodiesterase 2)
- FJX1 (four-jointed box kinase 1)
- GOLGA7 (golgin A7)
- HECW1 (HECT, C2 and WW domain containing E3 ubiquitin protein ligase 1)

Weak evidence from PAR-CLIP, PMID 22291592 (4):
- GLDN (gliomedin)
- PPY (pancreatic polypeptide)
- SLC7A5P2 (solute carrier family 7 member 5 pseudogene 2)
- TMEM237 (transmembrane protein 237)

Weak evidence from PAR-CLIP, PMID 23446348 (4):
- DYNLT1 (dynein light chain Tctex-type 1)
- GAS2L3 (growth arrest specific 2 like 3)
- MDM2 (MDM2 proto-oncogene)
- RTL6 (retrotransposon Gag like 6)

Weak evidence from PAR-CLIP, PMID 23592263 (31):
- ABCE1 (ATP binding cassette subfamily E member 1)
- BBC3 (BCL2 binding component 3)
- BTG2 (BTG anti-proliferation factor 2)
- CALM3 (calmodulin 3)
- CAND1 (cullin associated and neddylation dissociated 1)
- CCDC117 (coiled-coil domain containing 117)
- COMMD2 (COMM domain containing 2)
- CSRNP2 (cysteine and serine rich nuclear protein 2)
- DUSP2 (dual specificity phosphatase 2)
- FOS (Fos proto-oncogene, AP-1 transcription factor subunit)
- FRK (fyn related Src family tyrosine kinase)
- FSCN1 (fascin actin-bundling protein 1)
- KLHDC3 (kelch domain containing 3)
- MORF4L2 (mortality factor 4 like 2)
- NAA40 (N-alpha-acetyltransferase 40, NatD catalytic subunit)
- NEDD9 (neural precursor cell expressed, developmentally down-regulated 9)
- P3H1 (prolyl 3-hydroxylase 1)
- RAB40C (RAB40C, member RAS oncogene family)
- RAET1L (retinoic acid early transcript 1L)
- REL (REL proto-oncogene, NF-kB subunit)
- REST (RE1 silencing transcription factor)
- RPL22 (ribosomal protein L22)
- SGK1 (serum/glucocorticoid regulated kinase 1)
- SLC16A1 (solute carrier family 16 member 1)
- SLC29A2 (solute carrier family 29 member 2)
- SLC2A14 (solute carrier family 2 member 14)
- TET3 (tet methylcytosine dioxygenase 3)
- TRAM2 (translocation associated membrane protein 2)
- ULBP2 (UL16 binding protein 2)
- VHL (von Hippel-Lindau tumor suppressor)
- WDR26 (WD repeat domain 26)

Weak evidence from PAR-CLIP, PMID 26701625 (12):
- AGAP1 (ArfGAP with GTPase domain, ankyrin repeat and PH domain 1)
- DENND6A (DENN domain containing 6A)
- DOT1L (DOT1 like histone lysine methyltransferase)
- EREG (epiregulin)
- FAM53C (family with sequence similarity 53 member C)
- FMNL3 (formin like 3)
- ID3 (inhibitor of DNA binding 3)
- KDM6B (lysine demethylase 6B)
- ODAPH (odontogenesis associated phosphoprotein)
- QTMAN (queuosine-tRNA mannosyltransferase)
- RHBDD1 (rhomboid domain containing 1)
- TNRC18 (trinucleotide repeat containing 18)

Weak evidence from PAR-CLIP, PMID 27292025 (5):
- EDC3 (enhancer of mRNA decapping 3)
- UBE2Q1 (ubiquitin conjugating enzyme E2 Q1)
- SLC30A10 (solute carrier family 30 member 10)
- GLRX3 (glutaredoxin 3)
- SURF2 (surfeit 2)

Weak evidence from Sequencing, PAR-CLIP, PMID 20371350 (7):
AMER1 CCNT2 HDGF KCTD15 MORF4L1 SH3GLB1 TMTC3

Weak evidence from Sequencing, PMID 20371350 (47):
- ADO (2-aminoethanethiol dioxygenase)
- ANKRD13C (ankyrin repeat domain 13C)
- BACH2 (BACH transcriptional regulator 2)
- BCL11A (BCL11 transcription factor A)
- BFAR (bifunctional apoptosis regulator)
- C12orf76 (chromosome 12 open reading frame 76)
- CDC23 (cell division cycle 23)
- CDC42SE1 (CDC42 small effector 1)
- CDV3 (CDV3 homolog)
- CEP68 (centrosomal protein 68)
- DCAF12 (DDB1 and CUL4 associated factor 12)
- DDX21 (DExD-box helicase 21)
- DICER1 (dicer 1, ribonuclease III)
- EEIG2 (EEIG family member 2)
- FREM2 (FRAS1 related extracellular matrix 2)
- GNB4 (G protein subunit beta 4)
- IRF2BP2 (interferon regulatory factor 2 binding protein 2)
- IRGQ (immunity related GTPase Q)
- JUN (Jun proto-oncogene, AP-1 transcription factor subunit)
- KDM5B (lysine demethylase 5B)
- KIAA1549 (KIAA1549)
- KLHL28 (kelch like family member 28)
- KMT5C (lysine methyltransferase 5C)
- MATCAP2 (microtubule associated tyrosine carboxypeptidase 2)
- MIDEAS (mitotic deacetylase associated SANT domain protein)
- MRTFB (myocardin related transcription factor B)
- NKIRAS2 (NFKB inhibitor interacting Ras like 2)
- NUMB (NUMB endocytic adaptor protein)
- OIP5 (Opa interacting protein 5)
- OTULIN (OTU deubiquitinase with linear linkage specificity)
- PDHX (pyruvate dehydrogenase complex component X)
- PLAG1 (PLAG1 zinc finger)
- PPP1R14C (protein phosphatase 1 regulatory inhibitor subunit 14C)
- PRKAB2 (protein kinase AMP-activated non-catalytic subunit beta 2)
- PURG (purine rich element binding protein G)
- R3HDM4 (R3H domain containing 4)
- RAB30 (RAB30, member RAS oncogene family)
- RNF19A (ring finger protein 19A, RBR E3 ubiquitin protein ligase)
- SCAF11 (SR-related CTD associated factor 11)
- SOWAHC (sosondowah ankyrin repeat domain family member C)
- SPIN4 (spindlin family member 4)
- TIPRL (TOR signaling pathway regulator)
- TXNDC16 (thioredoxin domain containing 16)
- U2SURP (U2 snRNP associated SURP domain containing)
- WSB2 (WD repeat and SOCS box containing 2)
- ZBTB10 (zinc finger and BTB domain containing 10)
- ZNF45 (zinc finger protein 45)
